RBMS3 (RNA binding motif, single stranded interacting protein 3)
Signalling relations curated in SPIKE. Organism: Homo sapiens.

Upstream: MYC inhibits (-) RBMS3 by transcription regulation. MYC putative target genes [Zeller 2006, PMID 17093053]